A human disease entry

Pathogens
Gnathostoma spinigerum
Gnathostoma hispidum
Gnathostoma doloresi

This disease is Gnathostomiasis.
KEGG disease H01057
Category: Parasitic infectious disease

Gnathostomiasis is a parasitic infection caused by the helminths Gnathostoma species, which are endemic to tropical and subtropical regions. Humans usually become infected by eating raw freshwater fish. The clinical presentation is characterized by localized, intermittent, migratory swellings of the skin and subcutaneous tissues, often in association with localized pain, pruritus, and erythema.

Classification
Human diseases in ICD-11 classification > 01 Certain infectious or parasitic diseases > Parasitic diseases > Helminthiases > Diseases due to nematodes > 1F67  Gnathostomiasis
Genome-based classification of infectious diseases > Parasitic infections (animals) > Infections caused by nematodes

Comment
For many years, surgical excision of the larvae remained the only effective management.

Cross-references
ICD-11: 1F67
MeSH: D058429

References
Herman JS and Chiodini PL. Gnathostomiasis, another emerging imported disease. Clin Microbiol Rev 22:484-92 (2009) doi:10.1128/CMR.00003-09
Ligon BL. Gnathostomiasis: a review of a previously localized zoonosis now crossing numerous geographical boundaries. Semin Pediatr Infect Dis 16:137-43 (2005) doi:10.1053/j.spid.2005.01.002
Rusnak JM and Lucey DR. Clinical gnathostomiasis: case report and review of the English-language literature. Clin Infect Dis 16:33-50 (1993) PMID:8448317
